DVUA0143 regulon
Desulfovibrio salexigens DSM 2638, RegPrecise 3

Biological process: Nitrogen fixation
Regulator family: Fis
Regulator locus tag: Desal_0518
Regulog: DVUA0143 - Desulfovibrionales
Regulator type: Transcription factor
Regulation mode: activator
Size: 13 genes in 2 operons
Method: comparative genomics reconstruction; positions are relative to the first gene's start codon

Regulated operons:
Operon nifV-Desal_0449
  Sites: GTACAAAATTGTAG at -157 (score 4.3); CTACATTTTTGCAG at -139 (score 4.6)
  nifV (Desal_0448): pyruvate carboxyltransferase
  Desal_0449: hypothetical protein
Operon nifH-Desal_0446-Desal_0445-nifD-nifK-Desal_0442-Desal_0441-Desal_0440-nifE-nifN-nifB
  Sites: CTGCAAAAATGTAG at -200 (score 4.1); CTACAATTTTGTAC at -182 (score 5)
  nifH (Desal_0447): Nitrogenase (molybdenum-iron) reductase and maturation protein NifH
  Desal_0446: nitrogen regulatory protein P-II
  Desal_0445: nitrogen regulatory protein P-II
  nifD (Desal_0444): Nitrogenase (molybdenum-iron) alpha chain (EC 1.18.6.1)
  nifK (Desal_0443): Nitrogenase (molybdenum-iron) beta chain (EC 1.18.6.1)
  Desal_0442: Dinitrogenase iron-molybdenum cofactor biosynthesis protein
  Desal_0441: ferredoxin, 2fe-2s
  Desal_0440: GCN5-related N-acetyltransferase
  nifE (Desal_0439): Nitrogenase FeMo-cofactor scaffold and assembly protein NifE
  nifN (Desal_0438): Nitrogenase FeMo-cofactor scaffold and assembly protein NifN
  nifB (Desal_0437): Nitrogenase FeMo-cofactor synthesis FeS core scaffold and assembly protein NifB
